EC 1.1.1.44, phosphogluconate dehydrogenase (decarboxylating) (SABIO-RK enzyme)
Other names: 6-phospho-D-gluconate:NADP+ 2-oxidoreductase (decarboxylating); phosphogluconic acid dehydrogenase; 6-phosphogluconic dehydrogenase; 6-phosphogluconic carboxylase; 6-phosphogluconate dehydrogenase (decarboxylating); 6-phospho-D-gluconate dehydrogenase
Class: Oxidoreductases > Acting on the CH-OH group of donors > With NAD(+) or NADP(+) as acceptor

Reactions measured:
- NADP+ + 6-Phospho-D-gluconate <-> H+ + NADPH + CO2 + D-Ribulose 5-phosphate
- NAD+ + 6-Phospho-D-gluconate <-> NADH + H+ + CO2 + D-Ribulose 5-phosphate
- NADP+ + 2-Deoxy-6-phospho-D-gluconate <-> H+ + NADPH + 3-Keto-2-deoxy-6-phospho-D-gluconate
- 6-Phospho-D-gluconate + 3-Acetylpyridine adenine dinucleotide phosphate <-> H+ + CO2 + D-Ribulose 5-phosphate + Reduced 3-acetylpyridine adenine dinucleotide phosphate
- 6-Phospho-D-gluconate + Thionicotinamide adenine dinucleotide phosphate <-> H+ + CO2 + D-Ribulose 5-phosphate + Reduced thionicotinamide adenine dinucleotide phosphate
- 6-Phospho-D-gluconate + Nicotinamide 1,N6-ethenoadenine dinucleotide phosphate <-> H+ + CO2 + D-Ribulose 5-phosphate + Reduced nicotinamide 1,N6-ethenoadenine dinucleotide phosphate
- 6-Phospho-D-gluconate + Nicotinamide hypoxanthine dinucleotide phosphate <-> H+ + CO2 + D-Ribulose 5-phosphate + Reduced nicotinamide hypoxanthine dinucleotide phosphate
- NADP+ + 2-Deoxy-6-phospho-D-gluconate <-> H+ + NADPH + CO2 + 2-Deoxy-D-ribulose 5-phosphate